Primary bile acid biosynthesis (KEGG pathway)

57 reactions in ModelSEED biochemistry, ordered through shared intermediates.

1. NADPH + O2 + H+ + Cholesterol => H2O + NADP + 7alpha-Hydroxycholesterol
  Cholesterol,NADPH:oxygen oxidoreductase (7alpha-hydroxylating), rxn01067; EC 1.14.13.17
2. NAD + 7alpha-Hydroxycholesterol <=> NADH + H+ + 7alpha-Hydroxycholest-4-en-3-one
  7alpha-Hydroxycholesterol:NAD+ 3-oxidoreductase, rxn02972; EC 1.1.1.181; dG'0 2.2 +/- 0.4 kcal/mol (eQuilibrator)
3. NADPH + O2 + H+ + 7alpha-Hydroxycholest-4-en-3-one => H2O + NADP + 7alpha,12alpha-Dihydroxycholest-4-en-3-one
  7alpha-hydroxycholest-4-en-3-one,NADPH:oxygen oxidoreductase(12alpha-hydroxylating), rxn03297; EC 1.14.13.-, 1.14.13.95
4. NADP + 7alpha,12alpha-Dihydroxy-5beta-cholestan-3-one <=> NADPH + H+ + 7alpha,12alpha-Dihydroxycholest-4-en-3-one
  7alpha,12alpha-Dihydroxy-5beta-cholestan-3-one:NADP+ delta4-oxidoreductase, rxn03294; EC 1.3.1.3, 1.3.99.6
5. NADPH + O2 + H+ + 5beta-Cholestane-3alpha,7alpha-diol => H2O + NADP + 5beta-Cholestane-3alpha,7alpha,26-triol
  5beta-cholestane-3alpha,7alpha-diol,NADPH:oxygen oxidoreductase (26-hydroxylating), rxn03283; EC 1.14.13.15
6. 5beta-Cholestane-3alpha,7alpha,26-triol => 2 H+ + 3alpha,7alpha-Dihydroxy-5beta-cholestan-26-al
  R08758, rxn15777; EC 1.14.13.15; dG'0 -6.6 +/- 0.5 kcal/mol (eQuilibrator)
7. NADPH + O2 + 3alpha,7alpha-Dihydroxy-5beta-cholestan-26-al => H2O + NADP + 3alpha,7alpha-Dihydroxy-5beta-cholestanate
  3alpha,7alpha-dihydroxy-5beta-cholestanate,NADPH:oxygen oxidoreductase (26-hydroxylating), rxn13953; EC 1.14.13.15
8. ATP + CoA + 3alpha,7alpha-Dihydroxy-5beta-cholestanate <=> PPi + AMP + (25R)-3alpha,7alpha-Dihydroxy-5beta-cholestanoyl-CoA
  3alpha,7alpha-dihydroxy-5beta-cholestanate:CoA ligase (AMP-forming), rxn14212; EC 6.2.1.28, 6.2.1.7; dG'0 -2.8 +/- 0.4 kcal/mol (eQuilibrator)
9. (25R)-3alpha,7alpha-Dihydroxy-5beta-cholestanoyl-CoA <=> (25S)-3alpha,7alpha-Dihydroxy-5beta-cholestanoyl-CoA
  3alpha,7alpha-dihydroxy-5beta-cholestanoyl-CoA 25-epimerase, rxn14274; EC 5.1.99.4; dG'0 0.0 +/- 0.0 kcal/mol (eQuilibrator)
10. A + (25S)-3alpha,7alpha-Dihydroxy-5beta-cholestanoyl-CoA <=> 3alpha,7alpha-Dihydroxy-5beta-cholest-24-enoyl-CoA + AH2
  (25S)-3alpha,7alpha-dihydroxy-5beta-cholestanoyl-CoA:acceptor 24,25-oxidoreductase, rxn14015; EC 1.17.99.3
11. H2O + 3alpha,7alpha-Dihydroxy-5beta-cholest-24-enoyl-CoA <=> 3alpha,7alpha,24-Trihydroxy-5beta-cholestanoyl-CoA
  3alpha,7alpha,24-trihydroxy-5beta-cholestanoyl-CoA hydro-lyase [3alpha,7alpha-dihydroxy-5beta-cholest-24-enoyl-CoA-forming], rxn03286; EC 4.2.1.107; dG'0 0.2 +/- 0.5 kcal/mol (eQuilibrator)
12. NAD + 3alpha,7alpha,24-Trihydroxy-5beta-cholestanoyl-CoA <=> NADH + H+ + 3alpha,7alpha-Dihydroxy-5beta-24-oxocholestanoyl-CoA
  3alpha,7alpha,24-trihydroxy-5beta-cholestanoyl-CoA:NAD+ oxidoreductase, rxn03287; EC 1.1.1.35; dG'0 6.4 +/- 0.3 kcal/mol (eQuilibrator)
13. Propionyl-CoA + Chenodeoxycholoyl-CoA <=> CoA + 3alpha,7alpha-Dihydroxy-5beta-24-oxocholestanoyl-CoA
  Propanoyl-CoA:acetyl-CoA C-acyltransferase, rxn14138; EC 2.3.1.176
14. NADPH + O2 + H+ + 3alpha,7alpha,12alpha-Trihydroxycoprostane => H2O + NADP + 5beta-Cholestane-3alpha,7alpha,12alpha,26-tetrol
  5beta-Cholestane-3alpha,7alpha,12alpha-triol,NADPH:oxygen oxidoreductase (26-hydroxylating), rxn03284; EC 1.14.13.15
15. 5beta-Cholestane-3alpha,7alpha,12alpha,26-tetrol => 5beta-Cyprinolsulfate
  R04808, rxn03285
16. NAD + 3alpha,7alpha,12alpha,24-Tetrahydroxy-5beta-cholestanoyl-CoA <=> NADH + H+ + 3alpha,7alpha,12alpha-Trihydroxy-5beta-24-oxocholestanoyl-CoA
  3alpha,7alpha,12alpha,24-tetrahydroxy-5beta-cholestanoyl-CoA:NAD+ oxidoreductase, rxn03289; EC 1.1.1.35; dG'0 6.4 +/- 0.3 kcal/mol (eQuilibrator)
17. NAD + (24R,25R)-3alpha,7alpha,12alpha,24-Tetrahydroxy-5beta-cholestan-26- oyl-CoA <=> NADH + H+ + 3alpha,7alpha,12alpha-Trihydroxy-5beta-24-oxocholestanoyl-CoA
  3alpha,7alpha,12alpha,24-tetrahydroxy-5beta-cholestanoyl-CoA:NAD+ oxidoreductase, rxn15495; EC 1.1.1.35; dG'0 6.4 +/- 0.3 kcal/mol (eQuilibrator)
18. Propionyl-CoA + Choloyl-CoA <=> CoA + 3alpha,7alpha,12alpha-Trihydroxy-5beta-24-oxocholestanoyl-CoA
  3alpha,7alpha,12alpha-trihydroxy-5beta-cholanoyl-CoA:propanoyl-CoA C-acyltransferase, rxn02639; EC 2.3.1.176
19. 3alpha,7alpha,12alpha,24-Tetrahydroxy-5beta-cholestanoyl-CoA <=> H2O + 3alpha,7alpha,12alpha-Trihydroxy-5beta-cholest-24-enoyl-CoA
  (24R,25R)-3alpha,7alpha,12alpha,24-tetrahydroxy-5beta-cholestanoyl-CoA hydro-lyase, rxn03290; EC 4.2.1.107; dG'0 -0.2 +/- 0.5 kcal/mol (eQuilibrator)
20. (24R,25R)-3alpha,7alpha,12alpha,24-Tetrahydroxy-5beta-cholestan-26- oyl-CoA <=> H2O + 3alpha,7alpha,12alpha-Trihydroxy-5beta-cholest-24-enoyl-CoA
  (24R,25R)-3alpha,7alpha,12alpha,24-tetrahydroxy-5beta-cholestanoyl-CoA hydro-lyase, rxn15496; EC 4.2.1.107; dG'0 -0.2 +/- 0.5 kcal/mol (eQuilibrator)
21. NAD + 5beta-Cholestane-3alpha,7alpha-diol <=> NADH + H+ + 7alpha-Hydroxy-5beta-cholestan-3-one
  3alpha,7alpha-Dihydroxy-5beta-cholestane:NAD+ oxidoreductase (B-specific), rxn03292; EC 1.1.1.213, 1.1.1.50; dG'0 2.2 +/- 0.4 kcal/mol (eQuilibrator)
22. NADP + 7alpha-Hydroxy-5beta-cholestan-3-one <=> NADPH + H+ + 7alpha-Hydroxycholest-4-en-3-one
  7alpha-Hydroxy-5beta-cholestan-3-one:NADP+ delta4-oxidoreductase, rxn03291; EC 1.3.1.3
23. NADP + 5beta-Cholestane-3alpha,7alpha-diol <=> NADPH + H+ + 7alpha-Hydroxy-5beta-cholestan-3-one
  3alpha,7alpha-Dihydroxy-5beta-cholestane:NADP+ oxidoreductase (B-specific), rxn03293; EC 1.1.1.213, 1.1.1.50; dG'0 2.2 +/- 0.4 kcal/mol (eQuilibrator)
24. NAD + 3alpha,7alpha,12alpha-Trihydroxycoprostane <=> NADH + H+ + 7alpha,12alpha-Dihydroxy-5beta-cholestan-3-one
  3alpha,7alpha,12alpha-Trihydroxy-5beta-cholestane:NAD+ oxidoreductase (B-specific), rxn03295; EC 1.1.1.213, 1.1.1.50; dG'0 2.2 +/- 0.4 kcal/mol (eQuilibrator)
25. NADP + 3alpha,7alpha,12alpha-Trihydroxycoprostane <=> NADPH + H+ + 7alpha,12alpha-Dihydroxy-5beta-cholestan-3-one
  3alpha,7alpha,12alpha-Trihydroxy-5beta-cholestane:NADP+ oxidoreductase (B-specific), rxn03296; EC 1.1.1.213, 1.1.1.50; dG'0 2.2 +/- 0.4 kcal/mol (eQuilibrator)
26. NADPH + O2 + H+ + Cholesterol => H2O + NADP + Cerebrosterol
  cholesterol,NADPH:oxygen oxidoreductase (24-hydroxylating), rxn04986; EC 1.14.13.98
27. NADPH + O2 + H+ + Cerebrosterol => H2O + NADP + (24S)-Cholest-5-ene-3beta,7alpha,24-triol
  24-Hydroxycholesterol,NADPH:oxygen oxidoreductase(7alpha-hydroxylating), rxn04987; EC 1.14.13.99
28. NAD + (24S)-Cholest-5-ene-3beta,7alpha,24-triol <=> NADH + H+ + 7alpha,24-Dihydroxy-4-cholesten-3-one
  (24S)-cholest-5-ene-3beta,7alpha,24-triol:NAD+ 3-oxidoreductase, rxn14319; EC 1.1.1.181; dG'0 2.2 +/- 0.4 kcal/mol (eQuilibrator)
29. NADPH + O2 + H+ + Cholesterol => H2O + NADP + 26-Hydroxycholesterol
  cholesterol 26-hydroxylase, rxn14072; EC 1.14.13.15
30. NADPH + O2 + H+ + 26-Hydroxycholesterol => H2O + NADP + 7alpha,27-Dihydroxycholesterol
  cholest-5-ene-3beta,27-diol,NADPH:oxygen oxidoreductase (7alpha-hydroxylating), rxn03499; EC 1.14.13.100, 1.14.13.17, 1.14.13.60
31. NAD + 7alpha,27-Dihydroxycholesterol <=> NADH + H+ + 7alpha,26-Dihydroxy-4-cholesten-3-one
  7alpha,27-dihydroxycholesterol:NAD+ 3-oxidoreductase, rxn14174; EC 1.1.1.181; dG'0 2.2 +/- 0.4 kcal/mol (eQuilibrator)
32. 2 NADPH + 2 O2 + H+ + 7alpha,26-Dihydroxy-4-cholesten-3-one => 3 H2O + 2 NADP + 7alpha-Hydroxy-3-oxo-4-cholestenoate
  7alpha,26-dihydroxy-4-cholesten-3-one,NADPH:oxygen oxidoreductase (26-hydroxylating), rxn14236; EC 1.14.13.15
33. NAD + 3beta,7alpha-Dihydroxy-5-cholestenoate <=> NADH + H+ + 7alpha-Hydroxy-3-oxo-4-cholestenoate
  3beta,7alpha-dihydroxy-5-cholestenoate:NAD+ 3-oxidoreductase, rxn14049; EC 1.1.1.181; dG'0 2.2 +/- 0.4 kcal/mol (eQuilibrator)
34. ATP + CoA + Cholate <=> PPi + AMP + Choloyl-CoA
  Cholate:CoA ligase (AMP-forming), rxn02014; EC 6.2.1.7; dG'0 -3.2 +/- 1.6 kcal/mol (dGPredictor)
35. Glycine + Choloyl-CoA <=> CoA + H+ + Glycocholate
  Choloyl-CoA:glycine N-choloyltransferase, rxn02638; EC 2.3.1.65; dG'0 -4.5 +/- 0.7 kcal/mol (eQuilibrator)
36. H2O + Glycocholate <=> Glycine + Cholate
  Glycocholate amidohydrolase, rxn04068; EC 3.5.1.24; dG'0 -2.5 +/- 0.6 kcal/mol (eQuilibrator)
37. H2O + Taurocholate <=> Taurine + Cholate
  Taurocholate amidohydrolase, rxn02015; EC 3.5.1.24; dG'0 -1.2 +/- 0.5 kcal/mol (eQuilibrator)
38. Taurine + Choloyl-CoA <=> CoA + H+ + Taurocholate
  Choloyl-CoA:glycine N-choloyltransferase, rxn02640; EC 2.3.1.65; dG'0 -5.8 +/- 0.6 kcal/mol (eQuilibrator)
39. ATP + CoA + Chenodiol <=> PPi + AMP + Chenodeoxycholoyl-CoA
  chenodeoxycholate:CoA ligase (AMP-forming), rxn02794; EC 6.2.1.7; dG'0 -3.2 +/- 1.6 kcal/mol (dGPredictor)
40. Glycine + Chenodeoxycholoyl-CoA <=> CoA + H+ + Glycochenodeoxycholate
  3alpha,7alpha-dihydroxy-5beta-cholanoyl-CoA:glycine N-choloyltransferase, rxn14193; EC 2.3.1.65
41. H2O + Glycochenodeoxycholate <=> Glycine + Chenodiol
  Glycochenodeoxycholate amidohydrolase, rxn02795; EC 3.5.1.24
42. H2O + Taurochenodeoxycholate <=> Taurine + Chenodiol
  chenodeoxycholoyltaurine amidohydrolase, rxn02796; EC 3.5.1.24, 3.5.1.74; dG'0 -1.2 +/- 0.5 kcal/mol (eQuilibrator)
43. Taurine + Chenodeoxycholoyl-CoA <=> CoA + H+ + Taurochenodeoxycholate
  3alpha,7alpha-dihydroxy-5beta-cholanoyl-CoA:taurine N-choloyltransferase, rxn14228; EC 2.3.1.65; dG'0 -5.8 +/- 0.6 kcal/mol (eQuilibrator)
44. NADPH + O2 + H+ + 25-Hydroxycholesterol => H2O + NADP + 7alpha,25-Dihydroxycholesterol
  cholest-5-ene-3beta,25-diol,NADPH:oxygen oxidoreductase(7alpha-hydroxylating), rxn04988; EC 1.14.13.100
45. NAD + 7alpha,25-Dihydroxycholesterol <=> NADH + H+ + 7alpha,25-Dihydroxy-4-cholesten-3-one
  cholest-5-ene-3beta,7alpha,25-triol:NAD+ 3-oxidoreductase, rxn13980; EC 1.1.1.181; dG'0 2.2 +/- 0.4 kcal/mol (eQuilibrator)
46. H2O + Choloyl-CoA => CoA + H+ + Cholate
  choloyl-CoA hydrolase, rxn05049; EC 3.1.2.27; dG'0 -6.7 +/- 1.5 kcal/mol (dGPredictor)
47. O2 + Cholesterol + AH2 <=> H2O + 25-Hydroxycholesterol + A
  cholesterol,hydrogen-donor:oxygen oxidoreductase (25-hydroxylating), rxn07205; EC 1.14.99.38
48. A + (25S)-3alpha,7alpha,12alpha-Trihydroxy-5beta-cholestan-26-oyl-CoA <=> 3alpha,7alpha,12alpha-Trihydroxy-5beta-cholest-24-enoyl-CoA + AH2
  (25S)-3alpha,7alpha,12alpha-trihydroxy-5beta-cholestan-26-oyl-CoA:acceptor 24,25-oxidoreductase, rxn14367; EC 1.17.99.3
49. NADPH + O2 + 3alpha,7alpha,12alpha-Trihydroxy-5beta-cholestan-26-al => H2O + NADP + 3alpha,7alpha,12alpha-Trihydroxy-5beta-cholestanate
  3alpha,7alpha,12alpha-trihydroxy-5beta-cholestanoate,NADPH:oxygen oxidoreductase (26-hydroxylating), rxn14149; EC 1.14.13.15
50. ATP + CoA + 3alpha,7alpha,12alpha-Trihydroxy-5beta-cholestanate <=> PPi + AMP + (25R)-3alpha,7alpha,12alpha-Trihydroxy-5beta-cholestan-26-oyl-CoA
  3alpha,7alpha,12alpha-trihydroxy-5beta-cholestanoate:CoA ligase (AMP-forming), rxn14296; EC 6.2.1.7; dG'0 -2.8 +/- 0.4 kcal/mol (eQuilibrator)
51. (25R)-3alpha,7alpha,12alpha-Trihydroxy-5beta-cholestan-26-oyl-CoA <=> (25S)-3alpha,7alpha,12alpha-Trihydroxy-5beta-cholestan-26-oyl-CoA
  3alpha,7alpha,12alpha-trihydroxy-5beta-cholestan-26-oyl-CoA 25-epimerase, rxn14311; EC 5.1.99.4; dG'0 0.0 +/- 0.0 kcal/mol (eQuilibrator)
52. NADPH + O2 + H+ + 3beta-Hydroxy-5-cholestenoate => H2O + NADP + 3beta,7alpha-Dihydroxy-5-cholestenoate
  3beta-hydroxy-5-cholestenoate,NADPH:oxygen oxidoreductase (7alpha-hydroxylating), rxn14303; EC 1.14.13.100
53. H2O + Chenodeoxycholoyl-CoA => CoA + H+ + Chenodiol
  chenodeoxycholoyl-CoA hydrolase, rxn14344; EC 3.1.2.27; dG'0 -6.7 +/- 1.5 kcal/mol (dGPredictor)
54. H2O + Chenodeoxyglycocholate <=> Glycine + Chenodiol
  Glycochenodeoxycholate amidohydrolase, rxn39439; EC 3.5.1.24; dG'0 -2.5 +/- 0.6 kcal/mol (eQuilibrator)
55. 2 NADPH + 2 O2 + H+ + 26-Hydroxycholesterol => 3 H2O + 2 NADP + 3beta-Hydroxy-5-cholestenoate
  cholest-5-ene-3beta,26-diol,NADPH:oxygen oxidoreductase (26-hydroxylating), rxn14371; EC 1.14.13.15
56. 5beta-Cholestane-3alpha,7alpha,12alpha,26-tetrol => 2 H+ + 3alpha,7alpha,12alpha-Trihydroxy-5beta-cholestan-26-al
  R08759, rxn15778; EC 1.14.13.15; dG'0 -6.6 +/- 0.5 kcal/mol (eQuilibrator)
57. Glycine + Chenodeoxycholoyl-CoA <=> CoA + H+ + Chenodeoxyglycocholate
  RXN-9851.x, rxn25891; EC 2.3.1.65; dG'0 -4.5 +/- 0.7 kcal/mol (eQuilibrator)